Methoxydianthramide B biosynthesis: steps and enzymes across species

Class: Phytoalexin biosynthesis. Curated in 1 organisms.

Members:
- Anthranilate N-benzoyltransferase protein 1 (EC 2.3.1.144), 1 protein: anthranilate + benzoyl-CoA = N-benzoylanthranilate + CoA
- Anthranilate N-benzoyltransferase protein 2 (EC 2.3.1.144), 1 protein: anthranilate + benzoyl-CoA = N-benzoylanthranilate + CoA
- Anthranilate N-benzoyltransferase protein 3 (EC 2.3.1.144), 1 protein: anthranilate + benzoyl-CoA = N-benzoylanthranilate + CoA
